Reaction catalysed:
- (2E,6E)-farnesyl diphosphate + H2O = (2Z,6E)-hedycaryol + diphosphate
Rhea reactions: (2E,6E)-farnesyl diphosphate + H2O = (2Z,6E)-hedycaryol + diphosphate (RHEA:54060)
Cofactors recorded on its proteins: Mg(2+) (1)
Pathways recorded on its proteins:
- Secondary metabolite biosynthesis; terpenoid biosynthesis (1)

Swiss-Prot proteins (1 in 1 organisms):
- Kitasatospora setae (strain ATCC 33774 / DSM 43861 / JCM 3304 / KCC A-0304 / NBRC 14216 / KM-6054) (Streptomyces setae): KSE_00200t (E4MYY0)

This is EC 4.2.3.187, (2Z,6E)-hedycaryol synthase.
Class: Lyases (EC 4.-.-.-) > Carbon-oxygen lyases (EC 4.2.-.-) > Acting on phosphates (EC 4.2.3.-)
Comments:
- Isolated from the bacterium Kitasatospora setae.
- The stereochemistry suggests the farnesyl diphosphate rearranges to nerolidyl diphosphate or an equivalent intermediate before cyclization.
- See also EC 4.2.3.174.
